Regulon: YhcF2 regulon
Organism: Paenibacillus sp. JDR-2
Source: RegPrecise 3
Regulator type: Transcription factor
Size: 5 genes in 2 operons
Method: comparative genomics reconstruction; positions are relative to the first gene's start codon
Biological process: Multidrug resistance; Multidrug efflux
Regulator family: GntR/Others
Regulator locus tag: Pjdr2_1895
Regulog: YhcF2 - Bacillales

Regulated operons:
- yhcF2. Site: TTGTATTACTGCCATAATACAG at -38 (score 5.8). Genes: yhcF2 (Pjdr2_1895): Transcriptional regulator, GntR family.
- Pjdr2_1896-Pjdr2_1897-Pjdr2_1898-Pjdr2_1899. Site: TTGTATTAGTCGATTAATACAG at -35 (score 6). Genes: Pjdr2_1896: hypothetical protein; Pjdr2_1897: hypothetical protein; Pjdr2_1898: hypothetical protein; Pjdr2_1899: ABC transporter related.
